A KEGG ortholog group

Reactions catalysed
  D-Glucose 6-phosphate <=> D-Fructose 6-phosphate (R00771)
  alpha-D-Glucose 6-phosphate <=> beta-D-Glucose 6-phosphate (R02739)
  alpha-D-Glucose 6-phosphate <=> beta-D-Fructose 6-phosphate (R02740)
  beta-D-Glucose 6-phosphate <=> beta-D-Fructose 6-phosphate (R03321)
  alpha-D-Glucose 6-phosphate <=> D-Fructose 6-phosphate (R13199)

Pathways
  Glycolysis / Gluconeogenesis (map00010)
  Pentose phosphate pathway (map00030)
  Starch and sucrose metabolism (map00500)
  Amino sugar and nucleotide sugar metabolism (map00520)
  Metabolic pathways (map01100)
  Biosynthesis of secondary metabolites (map01110)
  Microbial metabolism in diverse environments (map01120)
  Carbon metabolism (map01200)
  Biosynthesis of nucleotide sugars (map01250)

Modules
  Glycolysis (Embden-Meyerhof pathway), glucose => pyruvate (M00001)
  Pentose phosphate pathway (Pentose phosphate cycle) (M00004)

Diseases
  Anemia due to disorders of glycolytic enzymes (H00664)
  Congenital nonspherocytic hemolytic anemia (H02999)

Functional classification
  KEGG Orthology (KO) > Brite Hierarchies > Protein families: signaling and cellular processes > Exosome
  Enzymes > 5. Isomerases > 5.3  Intramolecular oxidoreductases > 5.3.1  Interconverting aldoses and ketoses, and related compounds > 5.3.1.9  this ortholog
  Exosome > Exosomal proteins > Exosomal proteins of haemopoietic cells  (B-cell, T-cell, DC-cell, reticulocyte, and mast cell)
  Exosome > Exosomal proteins > Exosomal proteins of other body fluids (saliva and urine)
  Exosome > Exosomal proteins > Exosomal proteins of colorectal cancer cells

Name of this ortholog: glucose-6-phosphate isomerase
KEGG ortholog K01810
Symbol: GPI, pgi
EC: 5.3.1.9

Genes in model organisms
  Homo sapiens (human): GPI
  Mus musculus (house mouse): Gpi1
  Drosophila melanogaster (fruit fly): Pgi
  Caenorhabditis elegans (nematode): gpi-1
  Saccharomyces cerevisiae (budding yeast): PGI1
  Arabidopsis thaliana (thale cress): PGI1, AT5G42740
  Escherichia coli K-12 MG1655: pgi
  Bacillus subtilis subsp. subtilis 168: pgi
  Rattus norvegicus (rat): Gpi
  Danio rerio (zebrafish): gpia, gpib
  Schizosaccharomyces pombe (fission yeast): pgi1
  Oryza sativa japonica (Japanese rice): GPI-A, GPI-B, 4345842, 4347311
  Mycobacterium tuberculosis H37Rv: pgi
  Pseudomonas aeruginosa PAO1: pgi
  Synechocystis sp. PCC 6803: pgi

Cross-references
  COG: COG0166
  GO: 0004347

References
  Walker JI et al. Characterization of the 5' end of the gene for human glucose phosphate isomerase (GPI). Genomics 7:638-43 (1990) PMID:2387591
  Froman BE et al. Isolation and characterization of the phosphoglucose isomerase gene from Escherichia coli. Mol Gen Genet 217:126-31 (1989) PMID:2549364
